Alanine aminotransferase 1 (gene GPT, UniProt A4IFH5, BMDBP00858)

Organism: Bos taurus
Type: enzyme
EC: 2.6.1.2
General function: Amino acid transport and metabolism
Specific function: Catalyzes the reversible transamination between alanine and 2-oxoglutarate to form pyruvate and glutamate. Participates in cellular nitrogen metabolism and also in liver gluconeogenesis starting with precursors transported from skeletal muscles (By similarity).

Associated metabolites:
L-Glutamic acid; L-Alanine; Oxoglutaric acid; Pyruvic acid; Pyridoxal 5'-phosphate

Pathways:
Alanine Metabolism (SMP0087164); Amino-acid degradation; Glucose-Alanine Cycle (SMP0087221); Glutamate Metabolism (SMP0087169); L-alanine degradation via transaminase pathway; Pyruvate from L-alanine: step 1/1; Urea Cycle (SMP0087224)